YAP is at the epicenter of a signaling network
Yes-associated protein (YAP) in pancreatic cancer: at the epicenter of a targetable signaling network associated with patient survival. Enrique Rozengurt, et al. Signal Transduct Target Ther. 2018;3:11. PMC5908807, F2

YAP is at the epicenter of a signaling network. Growth factors (TGFα, EPEG, and HBEGF) induce EGFR signaling leading to KRAS activation, which in turn, stimulates YAP activation and increased expression. Other tyrosine kinase receptors, a specific integrin (ITGA2), multiple GPCRs, an inhibitor of Hippo pathway (MUC1) and actin polymerization via multiple pathways also stimulate YAP activity. Activation of YAP stimulates its coupling with TEAD, thereby promoting the expression of multiple YAP/TEAD-regulated genes that were identified in screens in different cell types. Reference to the study or studies connecting each gene to YAP/TAZ, as well as further details concerning the network are in the text

Text mining of the figure suggests these Homo sapiens genes: TGFA, HBEGF, GRK6, ITGA2, EGFR, GPR87, KRAS, AHNAK, MUC1, BUB1, AJUBA, ANLN, AREG, AURKA, CCND1, CEP55, CXCL5, DKK1, EDN2, CDK6, EZR, FOSL1, FOXM1, IGFBP2, NOTCH2, KIF2C, KIF23, JAG1, MSLN, RRM2, SERP1, EGF
